MNXR126408: alpha-glucosidase

Reaction: maltopentaose + H2O = alpha-maltotetraose + alpha-D-glucose
Mass and charge balanced.
Compounds:
- maltopentaose (MNXM1092277; chebi:62006), C30H52O26, charge 0, SMILES O=C[C@H](O)[C@@H](O)[C@H](O[C@H]1O[C@H](CO)[C@@H](O[C@H]2O[C@H](CO)[C@@H](O[C@H]3O[C@H](CO)[C@@H](O[C@H]4O[C@H](CO)[C@@H](O)[C@H](O)[C@H]4O)[C@H](O)[C@H]3O)[C@H](O)[C@H]2O)[C@H](O)[C@H]1O)[C@H](O)CO
- H2O (WATER; mnx:WATER), H2O, charge 0, SMILES [H]O[H]
- alpha-maltotetraose (MNXM1104617; chebi:61988), C24H42O21, charge 0, SMILES OC[C@H]1O[C@H](O[C@H]2[C@H](O)[C@@H](O)[C@@H](O[C@H]3[C@H](O)[C@@H](O)[C@@H](O[C@H]4[C@H](O)[C@@H](O)[C@@H](O)O[C@@H]4CO)O[C@@H]3CO)O[C@@H]2CO)[C@H](O)[C@@H](O)[C@@H]1O
- alpha-D-glucose (MNXM1105027; chebi:17925), C6H12O6, charge 0, SMILES OC[C@H]1O[C@H](O)[C@H](O)[C@@H](O)[C@@H]1O
EC numbers: 3.2.1.20 (alpha-glucosidase)

The same reaction in each source database:
- SABIO-RK 11701: H2O + Maltopentaose = alpha-D-Glucose + Maltotetraose
